Reaction catalysed:
- indole-3-acetyl-1D-myo-inositol + UDP-beta-L-arabinopyranose = (indol-3-yl)acetyl-myo-inositol 3-L-arabinoside + UDP + H(+)
Rhea reactions: indole-3-acetyl-1D-myo-inositol + UDP-beta-L-arabinopyranose = (indol-3-yl)acetyl-myo-inositol 3-L-arabinoside + UDP + H(+) (RHEA:19505)

This is EC 2.4.2.34, indolylacetylinositol arabinosyltransferase.
Other names: arabinosylindolylacetylinositol synthase
Class: Transferases (EC 2.-.-.-) > Glycosyltransferases (EC 2.4.-.-) > Pentosyltransferases (EC 2.4.2.-)
Comments:
- The position of acylation is indeterminate because of the ease of acyl transfer between hydroxy groups.
